C1y-C2y:*-*:C1b+C1x+N1x-C1b+C1x+N2x; N1x-N2x:*-*:C1x+C1y-C1x+C2y
KEGG reaction class RC02220 (atom-type changes at the reaction centre, the different atoms and the matched atoms)

Substrate-product pairs
  Coniine / gamma-Coniceine

Reactions
  gamma-Coniceine + NADPH + H+ <=> Coniine + NADP+ (R08510)
